pentalenolactone synthase
KEGG ortholog K17476
Symbol: penM, pntM, CYP161C
EC: 1.14.19.8

Reactions catalysed
* Pentalenolactone F + Oxygen + 2 Reduced ferredoxin + 2 H+ <=> Pentalenolactone + 2 Oxidized ferredoxin + 2 H2O (R10162)

Pathways
* Biosynthesis of various antibiotics (map00998)
* Metabolic pathways (map01100)
* Biosynthesis of secondary metabolites (map01110)

Modules
* Pentalenolactone biosynthesis, farnesyl-PP => pentalenolactone (M00819)

Functional classification
* KEGG Orthology (KO) > Brite Hierarchies > Protein families: metabolism > Cytochrome P450
* Enzymes > 1. Oxidoreductases > 1.14  Acting on paired donors, with incorporation or reduction of molecular oxygen > 1.14.19  With oxidation of a pair of donors resulting in the reduction of O2 to two molecules of water > 1.14.19.8  pentalenolactone synthase
* Cytochrome P450 > Cytochrome P450, bacteria type > CYP161 family

Cross-references
* COG: COG2124

References
* Zhu D et al. Genome mining in streptomyces. Discovery of an unprecedented P450-catalyzed oxidative rearrangement that is the final step in the biosynthesis of pentalenolactone. J Am Chem Soc 133:2128-31 (2011) PMID:21284395 [CYP161C2 CYP161C3]
